# IMMT
Type: protein
Organism: Homo sapiens
Identifier: Q16891
Protein name: MICOS complex subunit MIC60

Curated causal relations that act on it:
PRKACA (cAMP-dependent protein kinase catalytic subunit alpha) down-regulates the activity of IMMT by phosphorylation at Ser528 (ELQFRRLsQEQVDNF).
  Evidence (PMID 27153535; in vitro): PKA directly phosphorylated the Ser528 residue of MIC60. Phosphorylation of MIC60 Interrupts Parkin Recruitment and Formation of the MICOS Complex